Pathway figure: PAK1 is a breast cancer oncogene that coordinately activates MAPK and MET signaling
Paper: PAK1 is a breast cancer oncogene that coordinately activates MAPK and MET signaling. Yashaswi Shrestha, et al. Oncogene. 2012 Jul 19;31(29):3397-3408. PMC3291810, F8
Possible Homo sapiens genes, matched automatically to the figure's text: GAB1, PAK1, STAT3, RAF1

Caption: The model depicts PAK1 mechanism of action to activate the RAS-MAPK (Orange) pathway through direct activation of RAF1 and MEK1. The second arm (Purple) shows that PAK1 and Merlin are in an inhibitory loop, which can be pushed by PAK1 amplification and overexpression to inhibit Merlin that leads to MET signaling activation through GAB1.
